CC-preferring endodeoxyribonuclease
EC 3.1.21.6
Class: Hydrolases > Acting on ester bonds > Endodeoxyribonucleases producing 5'-phosphomonoesters
Also called: Streptomyces glaucescens exocytoplasmic dodeoxyribonuclease

## Reaction
* endonucleolytic cleavage to give 5'-phosphooligonucleotide end-products, with a preference for cleavage within the sequence CC

## Comment
* Prefers CC sites in double-stranded circular and linear DNA. Greater affinity for double-stranded than single-stranded DNA. Produces nicks, generating double-stranded fragments with 5'- and/or 3'-protruding single-stranded tails. Requires magnesium ions for activity. The endonuclease from Chlorella-like green algae infected with NYs-1 virus 4[1] may be the same enzyme.

## History
* EC 3.1.21.6 created 1999

## References
* Xia YN et al. A site-specific single strand endonuclease activity induced by NYs-1 virus infection of a Chlorella-like green alga. Nucleic Acids Res 16:9477-87 (1988) PMID:3186439
* Aparicio JF et al. A Streptomyces glaucescens endodeoxyribonuclease which shows a strong preference for CC dinucleotide. Eur J Biochem 205:695-9 (1992) PMID:1533367
